Class: enzyme

Ligands:
- Approved drug: acalabrutinib (inhibitor, inhibition; pIC50 7.0; human; PMID 26641137)
- Approved drug: ibrutinib (inhibitor, inhibition; pIC50 8.1; human; PMID 26641137)
- JNJ-64264681 (inhibitor, inhibition; pIC50 6.5; human; PMID 36314537)
- PRN694 (inhibitor, inhibition; pIC50 8.5; human; PMID 25593320)
- ZYBT1 (inhibitor, inhibition; pIC50 7.6; human; PMID 32790160)
- compound 25 [PMID: 31260299] (inhibitor, inhibition; pIC50 6.6; human; PMID 31260299)
- compound 31 [PMID: 24915291] (inhibitor, inhibition; pIC50 8.1; human; PMID 24915291)
- compound 38 [PMID: 24915291] (inhibitor, inhibition, non-selective; pIC50 8.2; human; PMID 24915291)
- compound 9 [PMID: 26006010] (inhibitor, inhibition; pIC50 8.5; human; PMID 26006010)
- nemtabrutinib (inhibitor, inhibition; pIC50 8.2; human; PMID 30093506)

Target: tec protein tyrosine kinase
Family: Tec family
Genes: human TEC; mouse Tec; rat Tec